Data on one enzyme class from the literature (BRENDA)
Reaction: chymotrypsin-like protease, cleaves peptide bonds containing phenylalanine and proline
Natural substrates and products in Treponema denticola: major role in structural organization of the outer sheath of Treponema [Ishihara 1998]; involved in localization and oligomerization of the major surface protein [Lee 2002]; PrcA + H2O -> PrcA1 + PrcA2 (product: two auxillary polypeptides) [Godovikova 2010]; Fibronectin + H2O -> ? [Miao 2011]; Gelatin + H2O -> ? [Miao 2011]; protein factor H + H2O -> ? [Miller 2014]
Substrates and products in Treponema denticola: alpha1-antitrypsin + H2O -> ? [Ishihara 1996]; Fibronectin + H2O -> ? [Ishihara 1996, Ishihara 1998, Uitto 2004]; Gelatin + H2O -> ? [Ishihara 1996, Uitto 2004]; immunogobulin G heavy chain + H2O -> ? (weak substrate) [Ishihara 1996]; specificity for peptide bonds containing phenylalanine and proline at the P1 and P2 positions [Ishihara 1996]; N-succinyl-AAPL-4-nitroanilide + H2O -> ? (synthetic substrate) [Ishihara 1996]; N-succinyl-AAPN-4-nitroanilide + H2O -> ? (synthetic substrate) [Ishihara 1996]; Type IV collagen + H2O -> ? (weak substrate) [Ishihara 1996]; N-succinyl-AAPF-4-nitroanilide + H2O -> ? (synthetic substrate) [Lee 2002]; alpha1-proteinase inhibitor + H2O -> ? [Uitto 2004]; angiotensin + H2O -> ? [Uitto 2004]; casein + H2O -> ? [Uitto 2004]; Fibrinogen + H2O -> ? [Uitto 2004, Bamford 2007]; IgA + H2O -> ? [Uitto 2004]; IgG + H2O -> ? [Uitto 2004]; Laminin + H2O -> ? [Uitto 2004]; no degradation of native type I collagen [Uitto 2004]; serum albumin + H2O -> ? [Uitto 2004]; Substance P + H2O -> ? [Uitto 2004]; Suc-Ala-Ala-Pro-Phe-p-nitroanilide + H2O -> Suc-Ala-Ala-Pro-Phe + p-nitroaniline [Uitto 2004]; transferrin + H2O -> ? [Uitto 2004]; Type IV collagen + H2O -> ? [Uitto 2004]; interleukin-1 beta + H2O -> ? [Miyamoto 2006]; interleukin-1beta + H2O -> ? [Miyamoto 2006]; interleukin-6 + H2O -> ? [Miyamoto 2006]; tumor necrosis factor alpha + H2O -> ? [Miyamoto 2006]; factor H + H2O cleavage yields a a factor H subfragment of approximately 50 kDa; products: (not stated) [McDowell 2009]; succinyl-L-alanyl-L-alanyl-L-prolyl-L-phenylalanine-4-nitroanilide + H2O -> succinyl-L-alanyl-L-alanyl-L-prolyl-L-phenylalanine + 4-nitroaniline [Godovikova 2010, Miao 2011]; N-succinyl-L-alanyl-L-alanyl-L-prolyl-L-phenylalanine-4-nitroanilide + H2O -> N-succinyl-L-alanyl-L-alanyl-L-prolyl-L-phenylalanine + 4-nitroaniline [Cogoni 2012, Goetting-Minesky 2013, Miller 2014]
Metals and ions in Treponema denticola: Ca2+ (increases activity somewhat or has no effect) [Uitto 2004]
Activators (+) in Treponema denticola: cysteine (increases activity) [Uitto 2004]; DTT (increases activity) [Uitto 2004]
Inhibitors (-) in Treponema denticola: 4-mercuribenzenesulfonic acid (98% inhibition at 0.01 mM) [Ishihara 1996]; diisopropyl fluorophosphates (97% inhibition at 1 mM) [Ishihara 1996]; EDTA (41% inhibition at 5 mM) [Ishihara 1996]; Soybean trypsin inhibitor (49% inhibition at 0.01 mM) [Ishihara 1996]; ZnCl2 (46% inhibition at 1 mM) [Ishihara 1996]; Bowman-Birk soybean trypsin-chymotrypsin inhibitor [Uitto 2004]; DFP (inactivates) [Uitto 2004]; diethyl dicarbonate (inactivates) [Uitto 2004]; not inhibited by Tos-Lys-CH2Cl, alpha1-proteinase inhibitor and pepstatin [Uitto 2004]; N-ethoxycarbonyl-2-ethoxy-1,2-dihydroquinoline (inactivates) [Uitto 2004]; PMSF [Uitto 2004]; thiol-blocking reagent [Uitto 2004]; Tos-Phe-CH2Cl [Uitto 2004]; PMSF (the inhibitor treatment leads to over 95% inactivation of the enzymes proteolytic activity, but has no effect on adherence of Treponema denticola to the biofilm and Porphyromonas gingivalis, Fusobacterium nucleatum, Prevotella intermedia, and Parvimonas micra) [Cogoni 2012]
Specific activity in Treponema denticola: 61.7 µmol/min/mg [Ishihara 1996]; enzyme activity of diverse strains with cell-bound substrate protein factor H, overview [Miller 2014]
Function in Treponema denticola: physiological function (Treponema denticola acylated outer membrane PrtP protease complex induces both activation of MMP-2 and generation of fibronectin fragments in human PDL cell culture supernatants) [Miao 2011]; physiological function (the enzyme is involved in biofilm formation and, within a high-molecular-mass complex on the cell surface, mediates adherence of Treponema denticola to other potential periodontal pathogens, Porphyromonas gingivalis, Fusobacterium nucleatum, Prevotella intermedia, and Parvimonas micra. The enzyme's protease activity is not required for the interaction, but the enzyme expression is critical for dual-species biofilm formation, overview) [Cogoni 2012]; physiological function (the enzyme dentilisin is a surface protease complex that has a significant role in Treponema denticola-host interactions in periodontal disease) [Goetting-Minesky 2013]; physiological function (negative complement regulatory protein factor H bound to the FhbB protein on the surface of Treponema denticola cell curface to avoid complement-mediated cell killing. The enzyme activity triggers localized dysregulation of complement activation in periodontal pockets) [Miller 2014]
Expression in Treponema denticola: up-regulated (PrcB is required for native expression of PrtP, PrcB is a PrtP-binding lipoprotein that stabilizes the PrtP polypeptide during localization to the outer membrane) [Godovikova 2010]
Localisation in Treponema denticola: outer membrane [Uitto 2004]; membrane (outer membrane) [Godovikova 2010, Miao 2011]; cell surface [Cogoni 2012]; membrane (an outer membrane protein) [Cogoni 2012]
Variants in Treponema denticola: mutant of the 43000 protein lacking detectable dentilisin activity, dentilisn protein degraded in the mutant [Ishihara 2004]; dentilisin-deficient mutant K1 [Miyamoto 2006]; in the isogenic CTLP mutant strain, CKE, chymotrypsin-like activity is reduced more than 90% compared to that in the wild type and fibrinogen binding and hydrolysis are ablated, the isogenic mutant strain MHE shows levels of CTLP reduced 40% relative to those in the wild type and exhibits correspondingly reduced levels of fibrinogen binding and proteolysis [Bamford 2007]
Subunits in Treponema denticola: polymer (x * 72000 + x * 38000 + x * 43000, 72000 Da active protease associates with smaller proteins, SDS-PAGE) [Ishihara 1996]; polymer (x * 72000 + x * 40000 + x * 30000, SDS-PAGE) [Lee 2002]
Molecular weight in Treponema denticola: 38000 Da (three bands at 72000 Da, 43000 Da and 38000 Da after boiling, SDS-PAGE) [Ishihara 1996]; 43000 Da (three bands at 72000 Da, 43000 Da and 38000 Da after boiling, SDS-PAGE) [Ishihara 1996]; 72000 Da (three bands at 72000 Da, 43000 Da and 38000 Da after boiling, SDS-PAGE) [Ishihara 1996]; 98000 Da (two bands at 100000 Da and 98000 Da before boiling, SDS-PAGE) [Ishihara 1996]; 100000 Da (two bands at 100000 Da and 98000 Da before boiling, SDS-PAGE) [Ishihara 1996]; 180000-200000 Da (oligomeric proteins in unheated samples, SDS-PAGE) [Ishihara 1998]; 30000 Da (x * 72000 + x * 40000 + x * 30000, SDS-PAGE) [Lee 2002]; 40000 Da (x * 72000 + x * 40000 + x * 30000, SDS-PAGE) [Lee 2002]; 72000 Da (x * 72000 + x * 40000 + x * 30000, SDS-PAGE) [Lee 2002]; 43000 Da (protein located in the 3' region of the prcA gene upstream of the dentilisin gene) [Ishihara 2004]; 95000 Da [Uitto 2004]; 100000 Da (SDS-PAGE) [Bamford 2007]
pH optimum in Treponema denticola: 8 [Ishihara 1996]; 7.5-8 [Uitto 2004]; 7.9 (assay at) [Cogoni 2012]; 8 (assay at) [Miller 2014]
Temperature optimum in Treponema denticola: 37 °C (assay at) [Cogoni 2012, Miller 2014]
pI in Treponema denticola: 5.42 (72000 Da and 38000 Da protein, calculated from nucleic acid sequence) [Ishihara 1996]
Thermal stability in Treponema denticola: 100 °C (heating at 100°C abolishes enzyme activity) [Bamford 2007]
Cloning in Treponema denticola: 72 KDa and 43 KDa protein [Ishihara 1996]; expressed in Escherichia coli [Lee 2002]; His-tagged enzyme is expressed in Escherichia coli JM109 cells [Godovikova 2010]; gene prtP, the enzyme is encoded in the prcB-prcA-prtP operon, DNA and amino acid sequence determination and analysis, sequence comparisons of different Treponema denticola strains, phylogenetic analysis, cloning in Escherichia coli strain JM109, expression of His6-tagged enzyme in Escherichia coli strain Rosetta(DE3)/pLysS [Goetting-Minesky 2013]
Purification in Treponema denticola: rapidly purified by sonication, SDS-PAGE, gel filtration, pressure filtration, 101fold purified by ion-exchange chromatography followed by gel filtration [Uitto 2004]; nickel affinity column chromatography [Godovikova 2010]
Renaturation in Treponema denticola: heating at 100°C results in formation of three polypeptides [Uitto 2004]
Application in Treponema denticola: 43000 protein involved in the stabilization of the dentilisn protein [Ishihara 2004]; contributes to tissue invasion and lysis of host cells, important in migration of the organism through basement membrane, cytopathic effects on epithelial cells, able to trigger release of polymorphonuclear leukocyte granules and activates latent matrix metalloproteinases [Uitto 2004]; medicine (Treponema denticola exerts a pathogenic effect on periodontal tissue via local dysregulation of inflammatory cytokines by dentilisin) [Miyamoto 2006]
Natural substrates and products in Treponema denticola MHE: Fibronectin + H2O -> ? [Miao 2011]; Gelatin + H2O -> ? [Miao 2011]
Substrates and products in Treponema denticola MHE: succinyl-L-alanyl-L-alanyl-L-prolyl-L-phenylalanine-4-nitroanilide + H2O -> succinyl-L-alanyl-L-alanyl-L-prolyl-L-phenylalanine + 4-nitroaniline [Miao 2011]
Substrates and products in Treponema denticola ATCC 35405: N-succinyl-L-alanyl-L-alanyl-L-prolyl-L-phenylalanine-4-nitroanilide + H2O -> N-succinyl-L-alanyl-L-alanyl-L-prolyl-L-phenylalanine + 4-nitroaniline [Cogoni 2012, Goetting-Minesky 2013]

Enzyme: EC 3.4.21.B21: trepolisin.
Class: Hydrolases > Acting on peptide bonds (peptidases) > Serine endopeptidases
Synonyms: chymotrypsin-like protease, chymotrypsin-like proteinase, CTLP, dentilisin, PrtP, PrtP protease, S08.024
Protein in Treponema denticola: studied in [Ishihara 1996, Ishihara 2004, McDowell 2009, Miao 2011, Cogoni 2012]; wild-type and dentilisin-deficient mutant [Ishihara 1998]; prtP (Q8VP59) [Lee 2002]; ATCC strains 33520 and 35405 [Uitto 2004]; prtP (P96091) (strain ATCC 35405; prtP (P96091): strain ATCC 35405) [Miyamoto 2006]; prtP (P96091) (strain ATCC 35405) [Bamford 2007]; strain ATCC 35405 [Godovikova 2010]; prtP (P96091) (gene prtP from strain ATCC 35405; gene prtP, the enzyme is encoded in the prcB-prcA-prtP operon) [Goetting-Minesky 2013]; diverse strains, i.e. 35405, MS25, 33520, N17A1, GM-1, SP48, SP55, SP54, SP50, SP49, SP72, 35404, SP64, 33521, CF171, and CF170 [Miller 2014]
Names used in Treponema denticola: dentilisin [Ishihara 1998, Ishihara 2004, Uitto 2004, Miyamoto 2006, Bamford 2007, Godovikova 2010, Miao 2011, Goetting-Minesky 2013, Miller 2014]; chymotrypsin-like protease [Lee 2002, Bamford 2007]; CTLP [Lee 2002, Bamford 2007, Cogoni 2012, Goetting-Minesky 2013]; S08.024 (Merops ID) [Lee 2002]; chymotrypsin-like proteinase [Uitto 2004, Cogoni 2012]; PrtP protease [Godovikova 2010, Miao 2011]; PrtP [Goetting-Minesky 2013]
Protein in Treponema denticola MHE: studied in [Miao 2011]
Protein in Treponema denticola ATCC 35405: studied in [Cogoni 2012]; prtP (P96091) (gene prtP from strain ATCC 35405; gene prtP, the enzyme is encoded in the prcB-prcA-prtP operon) [Goetting-Minesky 2013]

References:
[Ishihara 1996] Ishihara, K.; Miura, T.; Kuramitsu, H.K.; Okuda, K. Characterization of the Treponema denticola prtP gene encoding a prolyl-phenylalanine-specific protease (dentilisin) (1996), Infect. Immun., 64, 5178-5186.
[Ishihara 1998] Ishihara, K.; Kuramitsu, H.K.; Miura, T.; Okuda, K. Dentilisin activity affects the organization of the outer sheath of Treponema denticola (1998), J. Bacteriol., 180, 3837-3844.
[Lee 2002] Lee, S.Y.; Bian, X.L.; Wong, G.W.; Hannam, P.M.; McBride, B.C.; Fenno, J.C. Cleavage of Treponema denticola PrcA polypeptide to yield protease complex-associated proteins Prca1 and Prca2 is dependent on PrtP (2002), J. Bacteriol., 184, 3864-3870.
[Ishihara 2004] Ishihara, K.; Kuramitsu, H.K.; Okuda, K. A 43-kDa protein of Treponema denticola is essential for dentilisin activity (2004), FEMS Microbiol. Lett., 232, 181-188.
[Uitto 2004] Uitto, V. Trepolisin (2004), Handbook of Proteolytic Enzymes (Barrett, A. J. , Rawlings, N. D. , Woessner, J. F. , Eds. ) Academic Press, 2, 1813-1815.
[Miyamoto 2006] Miyamoto, M.; Ishihara, K.; Okuda, K. The Treponema denticola surface protease dentilisin degrades interleukin-1 beta (IL-1 beta), IL-6, and tumor necrosis factor alpha (2006), Infect. Immun., 74, 2462-2467.
[Bamford 2007] Bamford, C.V.; Fenno, J.C.; Jenkinson, H.F.; Dymock, D. The chymotrypsin-like protease complex of Treponema denticola ATCC 35405 mediates fibrinogen adherence and degradation (2007), Infect. Immun., 75, 4364-4372.
[McDowell 2009] McDowell, J.V.; Huang, B.; Fenno, J.C.; Marconi, R.T. Analysis of a unique interaction between the complement regulatory protein factor H and the periodontal pathogen Treponema denticola (2009), Infect. Immun., 77, 1417-1425.
[Godovikova 2010] Godovikova, V.; Wang, H.T.; Goetting-Minesky, M.P.; Ning, Y.; Capone, R.F.; Slater, C.K.; Fenno, J.C. Treponema denticola PrcB is required for expression and activity of the PrcA-PrtP (dentilisin) complex (2010), J. Bacteriol., 192, 3337-3344.
[Miao 2011] Miao, D.; Fenno, J.C.; Timm, J.C.; Joo, N.E.; Kapila, Y.L. The Treponema denticola chymotrypsin-like protease dentilisin induces matrix metalloproteinase-2-dependent fibronectin fragmentation in periodontal ligament cells (2011), Infect. Immun., 79, 806-811.
[Cogoni 2012] Cogoni, V.; Morgan-Smith, A.; Fenno, J.C.; Jenkinson, H.F.; Dymock, D. Treponema denticola chymotrypsin-like proteinase (CTLP) integrates spirochaetes within oral microbial communities (2012), Microbiology, 158, 759-770.
[Goetting-Minesky 2013] Goetting-Minesky, M.P.; Godovikova, V.; Li, J.J.; Seshadrinathan, S.; Timm, J.C.; Kamodia, S.S.; Fenno, J.C. Conservation and revised annotation of the Treponema denticola prcB-prcA-prtP locus encoding the dentilisin (CTLP) protease complex (2013), Mol. Oral Microbiol., 28, 181-191.
[Miller 2014] Miller, D.P.; McDowell, J.V.; Bell, J.K.; Goetting-Minesky, M.P.; Fenno, J.C.; Marconi, R.T. Analysis of the complement sensitivity of oral treponemes and the potential influence of FH binding, FH cleavage and dentilisin activity on the pathogenesis of periodontal disease (2014), Mol. Oral Microbiol., 29, 194-207.